Reaction: 2,3-diketo-5-methylthiopentyl-1-phosphate keto---enol-isomerase
KEGG reaction R07393

[Equation]
2,3-Diketo-5-methylthiopentyl-1-phosphate <=> 2-Hydroxy-3-keto-5-methylthiopentenyl-1-phosphate

[Compounds]
  2,3-Diketo-5-methylthiopentyl-1-phosphate (C15650, C6H11O6PS)
  2-Hydroxy-3-keto-5-methylthiopentenyl-1-phosphate (C15651, C6H11O6PS)

[Substrate-product pairs]
  2,3-Diketo-5-methylthiopentyl-1-phosphate / 2-Hydroxy-3-keto-5-methylthiopentenyl-1-phosphate (RC02421)

[Pathways]
  Cysteine and methionine metabolism (map00270)
  Metabolic pathways (map01100)

[Modules]
  Methionine salvage pathway (M00034)

[Enzymes]
  acireductone synthase (EC 3.1.3.77)
  2,3-diketo-5-methylthiopentyl-1-phosphate enolase (EC 5.3.2.5)

[Orthologs]
  2,3-diketo-5-methylthiopentyl-1-phosphate enolase (mtnW, K08965)

[Comment]
  the first step of two-step reaction (see R07395, R07393+R07394) in some species.

[Cross-references]
  RHEA: 18772
